UCP2 (Homo sapiens): relations recorded in Recon X
These relations were computed from reaction records, so a cited paper may support only one of the underlying steps.

UCP2 catalyses a step that follows the step catalysed by ITPA [PMID 10727395, 14598172]; NADK [PMID 14598172]; PPA1 [PMID 10542310, 14598172, 15533045].
UCP2 controls transport of the chemical proton [PMID 14598172].